Pathway: peptidoglycan biosynthesis
Organism: Staphylococcus aureus (strain bovine RF122 / ET3-1)

Class: Cell wall biogenesis

Member: D-alanine--D-alanine ligase, gene ddl (SAB1967c), UniProt Q2YUH1, EC 6.3.2.4
  2 D-alanine + ATP = D-alanyl-D-alanine + ADP + phosphate + H(+) [RHEA:11224]
  Cofactors: Mg(2+), Mn(2+)
  Location: Cytoplasm
  Function: Cell wall formation.
  Evidence for the pathway: by sequence model
Member: Monofunctional glycosyltransferase, gene mgt (SAB1806c), UniProt Q2YU13, EC 2.4.99.28
  [GlcNAc-(1->4)-Mur2Ac(oyl-L-Ala-gamma-D-Glu-L-Lys-D-Ala-D-Ala)](n)-di-trans,octa-cis-undecaprenyl diphosphate + beta-D-GlcNAc-(1->4)-Mur2Ac(oyl-L-Ala-gamma-D-Glu-L-Lys-D-Ala-D-Ala)-di-trans,octa-cis-undecaprenyl diphosphate = [GlcNAc-(1->4)-Mur2Ac(oyl-L-Ala-gamma-D-Glu-L-Lys-D-Ala-D-Ala)](n+1)-di-trans,octa-cis-undecaprenyl diphosphate + di-trans,octa-cis-undecaprenyl diphosphate + H(+) [RHEA:23708]
  Location: Cell membrane; Single-pass membrane protein
  Function: Peptidoglycan polymerase that catalyzes glycan chain elongation using lipid-linked disaccharide-pentapeptide as the substrate.
  Evidence for the pathway: by sequence model
Member: Phospho-N-acetylmuramoyl-pentapeptide-transferase, gene mraY (SAB1046), UniProt Q2YXE0, EC 2.7.8.13
  UDP-N-acetyl-alpha-D-muramoyl-L-alanyl-gamma-D-glutamyl-L-lysyl-D-alanyl-D-alanine + di-trans,octa-cis-undecaprenyl phosphate = Mur2Ac(oyl-L-Ala-gamma-D-Glu-L-Lys-D-Ala-D-Ala)-di-trans,octa-cis-undecaprenyl diphosphate + UMP [RHEA:21920]
  Cofactors: Mg(2+)
  Location: Cell membrane; Multi-pass membrane protein
  Evidence for the pathway: by sequence model
Member: UDP-N-acetylglucosamine 1-carboxyvinyltransferase 1, gene murA1 (SAB1984c), UniProt Q2YUK4, EC 2.5.1.7
  phosphoenolpyruvate + UDP-N-acetyl-alpha-D-glucosamine = UDP-N-acetyl-3-O-(1-carboxyvinyl)-alpha-D-glucosamine + phosphate [RHEA:18681]
  Location: Cytoplasm
  Function: Cell wall formation. Adds enolpyruvyl to UDP-N-acetylglucosamine.
  Evidence for the pathway: by sequence model
Member: UDP-N-acetylglucosamine 1-carboxyvinyltransferase 2, gene murA2 (SAB2008c), UniProt Q2YUM9, EC 2.5.1.7
  phosphoenolpyruvate + UDP-N-acetyl-alpha-D-glucosamine = UDP-N-acetyl-3-O-(1-carboxyvinyl)-alpha-D-glucosamine + phosphate [RHEA:18681]
  Location: Cytoplasm
  Function: Cell wall formation. Adds enolpyruvyl to UDP-N-acetylglucosamine.
  Evidence for the pathway: by sequence model
Member: UDP-N-acetylenolpyruvoylglucosamine reductase, gene murB (SAB0690c), UniProt Q2YSJ1, EC 1.3.1.98
  UDP-N-acetyl-alpha-D-muramate + NADP(+) = UDP-N-acetyl-3-O-(1-carboxyvinyl)-alpha-D-glucosamine + NADPH + H(+) [RHEA:12248]
  Cofactors: FAD
  Location: Cytoplasm
  Evidence for the pathway: by sequence model
Member: UDP-N-acetylmuramoylalanine--D-glutamate ligase, gene murD (SAB1047), UniProt Q2YXD9, EC 6.3.2.9
  UDP-N-acetyl-alpha-D-muramoyl-L-alanine + D-glutamate + ATP = UDP-N-acetyl-alpha-D-muramoyl-L-alanyl-D-glutamate + ADP + phosphate + H(+) [RHEA:16429]
  Location: Cytoplasm
  Function: Cell wall formation. Catalyzes the addition of glutamate to the nucleotide precursor UDP-N-acetylmuramoyl-L-alanine (UMA).
  Evidence for the pathway: by sequence model
Member: UDP-N-acetylmuramoyl-L-alanyl-D-glutamate--L-lysine ligase, gene murE (SAB0884), UniProt Q2YWY9, EC 6.3.2.7
  UDP-N-acetyl-alpha-D-muramoyl-L-alanyl-D-glutamate + L-lysine + ATP = UDP-N-acetyl-alpha-D-muramoyl-L-alanyl-gamma-D-glutamyl-L-lysine + ADP + phosphate + H(+) [RHEA:17969]
  Location: Cytoplasm
  Function: Catalyzes the addition of L-lysine to the nucleotide precursor UDP-N-acetylmuramoyl-L-alanyl-D-glutamate (UMAG) in the biosynthesis of bacterial cell-wall peptidoglycan.
  Evidence for the pathway: by sequence model
Member: UDP-N-acetylglucosamine--N-acetylmuramyl-(pentapeptide) pyrophosphoryl-undecaprenol N-acetylglucosamine transferase, gene murG (SAB1273c), UniProt Q2YY01, EC 2.4.1.227
  Mur2Ac(oyl-L-Ala-gamma-D-Glu-L-Lys-D-Ala-D-Ala)-di-trans,octa-cis-undecaprenyl diphosphate + UDP-N-acetyl-alpha-D-glucosamine = beta-D-GlcNAc-(1->4)-Mur2Ac(oyl-L-Ala-gamma-D-Glu-L-Lys-D-Ala-D-Ala)-di-trans,octa-cis-undecaprenyl diphosphate + UDP + H(+) [RHEA:23192]
  Location: Cell membrane; Peripheral membrane protein; Cytoplasmic side
  Function: Cell wall formation. Catalyzes the transfer of a GlcNAc subunit on undecaprenyl-pyrophosphoryl-MurNAc-pentapeptide (lipid intermediate I) to form undecaprenyl-pyrophosphoryl-MurNAc-(pentapeptide)GlcNAc (lipid intermediate II).
  Evidence for the pathway: by sequence model
Member: Glutamate racemase, gene murI (SAB1014), UniProt Q2YXC5, EC 5.1.1.3
  L-glutamate = D-glutamate [RHEA:12813]
  Evidence for the pathway: by sequence model
